Pathway: L-fucose metabolism
Organism: Escherichia coli (strain 55989 / EAEC)

Class: Carbohydrate metabolism

Member: L-fucose mutarotase, gene fucU (EC55989_3083), UniProt B7LEY4, EC 5.1.3.29
  alpha-L-fucose = beta-L-fucose [RHEA:25580]
  Location: Cytoplasm
  Function: Involved in the anomeric conversion of L-fucose.
  Evidence for the pathway: by sequence model
